APBB1IP: innate immunity interactions
Curated in InnateDB. Organism: Homo sapiens.

- LCP2 interacts with APBB1IP (physical association). coimmunoprecipitation, T cell, T-lymphocyte cell line, PMID 19812192